Organism: Saccharomyces cerevisiae S288C
Source: Saccharomyces Genome Database (part 1 of 2)

Activated targets (47):
- QDR3 (YBR043C), Qdr3p: microarray RNA expression level
- CDC28 (YBR160W), cyclin-dependent serine/threonine-protein kinase CDC28: microarray RNA expression level, cellular response to hypoxia; microarray RNA expression level
- AME1 (YBR211C), Ame1p: microarray RNA expression level, cellular response to hypoxia; microarray RNA expression level
- GPX2 (YBR244W), glutathione peroxidase GPX2: microarray RNA expression level, cellular response to hypoxia; microarray RNA expression level
- YBR284W, metallo-dependent hydrolase superfamily protein: microarray RNA expression level
- HEM3 (YDL205C), hydroxymethylbilane synthase: microarray RNA expression level
- SAM2 (YDR502C), methionine adenosyltransferase SAM2: microarray RNA expression level, cellular response to hypoxia; microarray RNA expression level
- FIT1 (YDR534C), Fit1p: microarray RNA expression level
- TDH3 (YGR192C), glyceraldehyde-3-phosphate dehydrogenase (phosphorylating) TDH3: microarray RNA expression level
- XKS1 (YGR194C), xylulokinase: microarray RNA expression level
- TRX2 (YGR209C), thioredoxin TRX2: microarray RNA expression level, cellular response to hypoxia; microarray RNA expression level
- ARN2 (YHL047C), siderophore transporter: microarray RNA expression level
- YHR138C, uncharacterized protein: microarray RNA expression level, cellular response to hypoxia; microarray RNA expression level
- SPO12 (YHR152W), Spo12p: microarray RNA expression level, cellular response to hypoxia; microarray RNA expression level
- SKN7 (YHR206W), kinase-regulated stress-responsive transcription factor SKN7: microarray RNA expression level
- BAT1 (YHR208W), branched-chain-amino-acid transaminase BAT1: microarray RNA expression level
- EST3 (YIL009C-A), telomerase subunit EST3: microarray RNA expression level, cellular response to hypoxia; microarray RNA expression level
- SLN1 (YIL147C), histidine kinase: microarray RNA expression level, cellular response to hypoxia; microarray RNA expression level
- HYR1 (YIR037W), peroxiredoxin HYR1: microarray RNA expression level, cellular response to hypoxia; microarray RNA expression level
- GTT1 (YIR038C), bifunctional glutathione transferase/peroxidase: microarray RNA expression level, cellular response to hypoxia; microarray RNA expression level
- TDH1 (YJL052W), glyceraldehyde-3-phosphate dehydrogenase (phosphorylating) TDH1: microarray RNA expression level
- TDH2 (YJR009C), glyceraldehyde-3-phosphate dehydrogenase (phosphorylating) TDH2: microarray RNA expression level
- MET3 (YJR010W), sulfate adenylyltransferase: microarray RNA expression level, cellular response to hypoxia; microarray RNA expression level
- CDC8 (YJR057W), bifunctional thymidylate/uridylate kinase: microarray RNA expression level, cellular response to hypoxia; microarray RNA expression level
- MIR1 (YJR077C), Mir1p: microarray RNA expression level
- YJR096W, aldo-keto reductase superfamily protein: microarray RNA expression level, cellular response to hypoxia; microarray RNA expression level
- YUH1 (YJR099W), ubiquitin-specific protease YUH1: microarray RNA expression level, cellular response to hypoxia; microarray RNA expression level
- CWP1 (YKL096W), Cwp1p: microarray RNA expression level, cellular response to hypoxia
- OAC1 (YKL120W), Oac1p: microarray RNA expression level
- GPM1 (YKL152C), phosphoglycerate mutase GPM1: microarray RNA expression level, cellular response to hypoxia; microarray RNA expression level
- FMP46 (YKR049C), putative redox protein: microarray RNA expression level, cellular response to hypoxia; microarray RNA expression level
- AYT1 (YLL063C), acetyltransferase: microarray RNA expression level, cellular response to hypoxia; microarray RNA expression level
- SAM1 (YLR180W), methionine adenosyltransferase SAM1: microarray RNA expression level, cellular response to hypoxia; microarray RNA expression level
- DIC1 (YLR348C), Dic1p: microarray RNA expression level
- IMD4 (YML056C), IMP dehydrogenase IMD4: microarray RNA expression level
- ADI1 (YMR009W), acireductone dioxygenase (Ni2+-requiring): microarray RNA expression level, cellular response to hypoxia; microarray RNA expression level
- ABF2 (YMR072W), DNA-binding protein ABF2: microarray RNA expression level, cellular response to hypoxia; microarray RNA expression level
- MEP2 (YNL142W), ammonium permease MEP2: microarray RNA expression level
- RRG9 (YNL213C), mitochondrial ribosome assembly protein RRG9: microarray RNA expression level, cellular response to hypoxia; microarray RNA expression level
- HPF1 (YOL155C), mannoprotein: microarray RNA expression level
- GCY1 (YOR120W), glycerol 2-dehydrogenase (NADP(+)) GCY1: microarray RNA expression level, cellular response to hypoxia; microarray RNA expression level
- UBP2 (YOR124C), ubiquitin-specific protease UBP2: microarray RNA expression level, cellular response to hypoxia; microarray RNA expression level
- FIT3 (YOR383C), Fit3p: microarray RNA expression level
- EGD1 (YPL037C), Egd1p: microarray RNA expression level, cellular response to hypoxia; microarray RNA expression level
- IPL1 (YPL209C), aurora kinase: microarray RNA expression level, cellular response to hypoxia; microarray RNA expression level
- CLB5 (YPR120C), B-type cyclin CLB5: microarray RNA expression level, cellular response to hypoxia; microarray RNA expression level
- AXL1 (YPR122W), Axl1p: microarray RNA expression level, cellular response to hypoxia; microarray RNA expression level

Repressed targets (180):
- CCR4 (YAL021C), CCR4-NOT core exoribonuclease subunit CCR4: microarray RNA expression level, cellular response to hypoxia; microarray RNA expression level
- GDH3 (YAL062W), glutamate dehydrogenase (NADP(+)) GDH3: microarray RNA expression level, cellular response to hypoxia; microarray RNA expression level
- ACH1 (YBL015W), acetyl-CoA hydrolase: microarray RNA expression level, cellular response to hypoxia; microarray RNA expression level
- CPP1 (YBR016W), cysteine-rich palmitoylated domain-containing protein CPP1: microarray RNA expression level, cellular response to hypoxia; microarray RNA expression level
- TIP1 (YBR067C), putative lipase: microarray RNA expression level, cellular response to hypoxia; microarray RNA expression level
- AGP2 (YBR132C), Agp2p: microarray RNA expression level, cellular response to hypoxia; microarray RNA expression level
- ADH5 (YBR145W), alcohol dehydrogenase ADH5: microarray RNA expression level, cellular response to hypoxia; microarray RNA expression level
- SSE2 (YBR169C), adenyl-nucleotide exchange factor SSE2: microarray RNA expression level
- KTR4 (YBR199W), putative mannosyltransferase: microarray RNA expression level, cellular response to hypoxia; microarray RNA expression level
- VVS1 (YBR241C), Vvs1p: microarray RNA expression level, cellular response to hypoxia; microarray RNA expression level
- APE3 (YBR286W), aminopeptidase Y: microarray RNA expression level
- SNF5 (YBR289W), Snf5p: microarray RNA expression level, cellular response to hypoxia; microarray RNA expression level
- MAL31 (YBR298C), maltose permease: microarray RNA expression level, cellular response to hypoxia; microarray RNA expression level
- HIS4 (YCL030C), trifunctional histidinol dehydrogenase/phosphoribosyl-AMP cyclohydrolase/phosphoribosyl-ATP diphosphatase: microarray RNA expression level, cellular response to hypoxia; microarray RNA expression level
- GLK1 (YCL040W), glucokinase: microarray RNA expression level, cellular response to hypoxia; microarray RNA expression level
- PTC6 (YCR079W), type 2C protein phosphatase PTC6: microarray RNA expression level, cellular response to hypoxia; microarray RNA expression level
- AAD3 (YCR107W), putative aryl-alcohol dehydrogenase: microarray RNA expression level, cellular response to hypoxia; microarray RNA expression level
- SFA1 (YDL168W), bifunctional alcohol dehydrogenase/S-(hydroxymethyl)glutathione dehydrogenase: microarray RNA expression level, cellular response to hypoxia
- ACK1 (YDL203C), Ack1p: microarray RNA expression level, cellular response to hypoxia; microarray RNA expression level
- MPH2 (YDL247W), alpha-glucoside permease: microarray RNA expression level, cellular response to hypoxia; microarray RNA expression level
- BAP3 (YDR046C), amino acid transporter BAP3: microarray RNA expression level, cellular response to hypoxia; microarray RNA expression level
- TPS2 (YDR074W), trehalose-phosphatase TPS2: microarray RNA expression level, cellular response to hypoxia; microarray RNA expression level
- SED1 (YDR077W), Sed1p: microarray RNA expression level, cellular response to hypoxia; microarray RNA expression level
- AMD2 (YDR242W), putative amidase: microarray RNA expression level, cellular response to hypoxia; microarray RNA expression level
- VHS1 (YDR247W), putative serine/threonine protein kinase VHS1: microarray RNA expression level, cellular response to hypoxia; microarray RNA expression level
- PAM1 (YDR251W), Pam1p: microarray RNA expression level, cellular response to hypoxia; microarray RNA expression level
- MET32 (YDR253C), Met32p: microarray RNA expression level
- HSP78 (YDR258C), chaperone ATPase HSP78: microarray RNA expression level
- SSD1 (YDR293C), mRNA-binding translational repressor SSD1: microarray RNA expression level, cellular response to hypoxia; microarray RNA expression level
- HNT2 (YDR305C), bis(5'-adenosyl)-triphosphatase: microarray RNA expression level
- HXT7 (YDR342C), hexose transporter HXT7: microarray RNA expression level, cellular response to hypoxia; microarray RNA expression level
- TSA2 (YDR453C), thioredoxin peroxidase TSA2: microarray RNA expression level
- GRX2 (YDR513W), dithiol glutaredoxin GRX2: microarray RNA expression level
- GLC3 (YEL011W), 1,4-alpha-glucan branching enzyme: microarray RNA expression level, cellular response to hypoxia; microarray RNA expression level
- ECM10 (YEL030W), Hsp70 family ATPase ECM10: microarray RNA expression level, cellular response to hypoxia; microarray RNA expression level
- ANP1 (YEL036C), Anp1p: microarray RNA expression level, cellular response to hypoxia; microarray RNA expression level
- FRD1 (YEL047C), fumarate reductase: microarray RNA expression level, cellular response to hypoxia; microarray RNA expression level
- PAU2 (YEL049W), seripauperin PAU2: microarray RNA expression level
- TIR1 (YER011W), GPI-anchored mannoprotein: microarray RNA expression level, cellular response to hypoxia; microarray RNA expression level
- YAT2 (YER024W), carnitine O-acetyltransferase YAT2: microarray RNA expression level, cellular response to hypoxia; microarray RNA expression level
- SAP1 (YER047C), putative AAA family ATPase SAP1: microarray RNA expression level, cellular response to hypoxia; microarray RNA expression level
- RSP5 (YER125W), NEDD4 family E3 ubiquitin-protein ligase: microarray RNA expression level, cellular response to hypoxia; microarray RNA expression level
- SPI1 (YER150W), Spi1p: microarray RNA expression level
- VTC2 (YFL004W), vacuolar transporter chaperone: microarray RNA expression level, cellular response to hypoxia; microarray RNA expression level
- GNA1 (YFL017C), glucosamine 6-phosphate N-acetyltransferase: microarray RNA expression level
- LPD1 (YFL018C), dihydrolipoyl dehydrogenase: microarray RNA expression level, cellular response to hypoxia; microarray RNA expression level
- ZNF1 (YFL052W), DNA-binding domain containing protein: microarray RNA expression level, cellular response to hypoxia; microarray RNA expression level
- THI5 (YFL058W), 4-amino-5-hydroxymethyl-2-methylpyrimidine phosphate synthase: microarray RNA expression level
- GSY1 (YFR015C), glycogen (starch) synthase GSY1: microarray RNA expression level, cellular response to hypoxia; microarray RNA expression level
- ROG3 (YFR022W), Rog3p: microarray RNA expression level, cellular response to hypoxia; microarray RNA expression level
- MET10 (YFR030W), sulfite reductase subunit alpha: microarray RNA expression level
- HXK1 (YFR053C), hexokinase 1: microarray RNA expression level
- IRC7 (YFR055W), cysteine-S-conjugate beta-lyase IRC7: microarray RNA expression level, cellular response to hypoxia; microarray RNA expression level
- LEU1 (YGL009C), 3-isopropylmalate dehydratase LEU1: microarray RNA expression level, cellular response to hypoxia; microarray RNA expression level
- ERG4 (YGL012W), delta(24(24(1)))-sterol reductase: microarray RNA expression level, cellular response to hypoxia; microarray RNA expression level
- MIG1 (YGL035C), transcription factor MIG1: microarray RNA expression level, cellular response to hypoxia; microarray RNA expression level
- OLE1 (YGL055W), stearoyl-CoA 9-desaturase: microarray RNA expression level, cellular response to hypoxia; microarray RNA expression level
- PKP2 (YGL059W), protein kinase PKP2: microarray RNA expression level, cellular response to hypoxia; microarray RNA expression level
- NPY1 (YGL067W), NAD(+) diphosphatase: microarray RNA expression level, cellular response to hypoxia; microarray RNA expression level
- STR3 (YGL184C), cystathionine beta-lyase STR3: microarray RNA expression level
- ARO8 (YGL202W), bifunctional 2-aminoadipate transaminase/aromatic-amino-acid:2-oxoglutarate transaminase: microarray RNA expression level, cellular response to hypoxia; microarray RNA expression level
- VID30 (YGL227W), glucose-induced degradation complex subunit VID30: microarray RNA expression level
- ADE5,7 (YGL234W), bifunctional aminoimidazole ribotide synthase/glycinamide ribotide synthase: microarray RNA expression level, cellular response to hypoxia; microarray RNA expression level
- HAP2 (YGL237C), transcription activator HAP2: microarray RNA expression level, cellular response to hypoxia; microarray RNA expression level
- ECT1 (YGR007W), ethanolamine-phosphate cytidylyltransferase: microarray RNA expression level, cellular response to hypoxia; microarray RNA expression level
- STF2 (YGR008C), ATPase-stabilizing factor family protein: microarray RNA expression level
- CTT1 (YGR088W), catalase T: microarray RNA expression level
- TPO2 (YGR138C), spermine transporter: microarray RNA expression level, cellular response to hypoxia; microarray RNA expression level
- NSR1 (YGR159C), Nsr1p: microarray RNA expression level, cellular response to hypoxia; microarray RNA expression level
- RTS3 (YGR161C), Rts3p: microarray RNA expression level, cellular response to hypoxia; microarray RNA expression level
- BUB1 (YGR188C), protein kinase BUB1: microarray RNA expression level, cellular response to hypoxia; microarray RNA expression level
- HIP1 (YGR191W), histidine permease: microarray RNA expression level, cellular response to hypoxia; microarray RNA expression level
- SNG1 (YGR197C), Sng1p: microarray RNA expression level, cellular response to hypoxia; microarray RNA expression level
- ADE3 (YGR204W), trifunctional formate-tetrahydrofolate ligase/methenyltetrahydrofolate cyclohydrolase/methylenetetrahydrofolate dehydrogenase ADE3: microarray RNA expression level, cellular response to hypoxia; microarray RNA expression level
- AZR1 (YGR224W), azole transporter: microarray RNA expression level, cellular response to hypoxia; microarray RNA expression level
- PRS3 (YHL011C), ribose phosphate diphosphokinase subunit PRS3: microarray RNA expression level, cellular response to hypoxia; microarray RNA expression level
- DUR3 (YHL016C), Dur3p: microarray RNA expression level, cellular response to hypoxia; microarray RNA expression level
- RIM101 (YHL027W), alkaline-responsive transcriptional regulator RIM101: microarray RNA expression level, cellular response to hypoxia; microarray RNA expression level
- ERG11 (YHR007C), sterol 14-demethylase: microarray RNA expression level, cellular response to hypoxia; microarray RNA expression level
- ERC1 (YHR032W), Erc1p: microarray RNA expression level, cellular response to hypoxia; microarray RNA expression level
- HXT4 (YHR092C), hexose transporter HXT4: microarray RNA expression level, cellular response to hypoxia; microarray RNA expression level
- HXT1 (YHR094C), hexose transporter HXT1: microarray RNA expression level, cellular response to hypoxia; microarray RNA expression level
- HXT5 (YHR096C), hexose transporter HXT5: microarray RNA expression level, cellular response to hypoxia; microarray RNA expression level
- TRR2 (YHR106W), thioredoxin-disulfide reductase TRR2: microarray RNA expression level, cellular response to hypoxia; microarray RNA expression level
- DSE2 (YHR143W), Dse2p: microarray RNA expression level, cellular response to hypoxia; microarray RNA expression level
- IMD2 (YHR216W), IMP dehydrogenase IMD2: microarray RNA expression level, cellular response to hypoxia; microarray RNA expression level
- TIR3 (YIL011W), Tir3p: microarray RNA expression level
- PKP1 (YIL042C), protein kinase PKP1: microarray RNA expression level, cellular response to hypoxia; microarray RNA expression level
- QDR2 (YIL121W), cation transporter: microarray RNA expression level, cellular response to hypoxia; microarray RNA expression level
- KGD1 (YIL125W), alpha-ketoglutarate dehydrogenase KGD1: microarray RNA expression level
- NIT1 (YIL164C), Nit1p: microarray RNA expression level, cellular response to hypoxia; microarray RNA expression level
- DAL81 (YIR023W), Dal81p: microarray RNA expression level, cellular response to hypoxia; microarray RNA expression level
- NIT2 (YJL126W), deaminated glutathione amidase: microarray RNA expression level, cellular response to hypoxia; microarray RNA expression level
- YAK1 (YJL141C), serine/threonine protein kinase YAK1: microarray RNA expression level, cellular response to hypoxia; microarray RNA expression level
- HSP150 (YJL159W), heat shock protein HSP150: microarray RNA expression level, cellular response to hypoxia; microarray RNA expression level
- AVT1 (YJR001W), Avt1p: microarray RNA expression level, cellular response to hypoxia; microarray RNA expression level
- DAN1 (YJR150C), Dan1p: microarray RNA expression level, cellular response to hypoxia; microarray RNA expression level
- MET14 (YKL001C), adenylyl-sulfate kinase: microarray RNA expression level
- UGP1 (YKL035W), UTP glucose-1-phosphate uridylyltransferase: microarray RNA expression level
- RGT1 (YKL038W), Rgt1p: microarray RNA expression level, cellular response to hypoxia; microarray RNA expression level
- PRR1 (YKL116C), serine/threonine protein kinase PRR1: microarray RNA expression level, cellular response to hypoxia; microarray RNA expression level
- RPT1 (YKL145W), proteasome regulatory particle base subunit RPT1: microarray RNA expression level, cellular response to hypoxia; microarray RNA expression level
- PIR3 (YKL163W), beta-1,3-glucan linked protein: microarray RNA expression level, cellular response to hypoxia; microarray RNA expression level
- PIR1 (YKL164C), beta-1,3-glucan linked protein: microarray RNA expression level, cellular response to hypoxia; microarray RNA expression level
- KKQ8 (YKL168C), putative serine/threonine protein kinase KKQ8: microarray RNA expression level, cellular response to hypoxia; microarray RNA expression level
- UBA1 (YKL210W), E1 ubiquitin-activating protein UBA1: microarray RNA expression level
- DBP7 (YKR024C), putative ATP-dependent RNA helicase: microarray RNA expression level
- UTH1 (YKR042W), SUN family protein UTH1: microarray RNA expression level, cellular response to hypoxia; microarray RNA expression level
- PSR1 (YLL010C), phosphatase: microarray RNA expression level, cellular response to hypoxia; microarray RNA expression level
- TPO1 (YLL028W), polyamine transporter TPO1: microarray RNA expression level, cellular response to hypoxia; microarray RNA expression level
- UBI4 (YLL039C), ubiquitin: microarray RNA expression level, cellular response to hypoxia; microarray RNA expression level
- PSR2 (YLR019W), putative phosphatase: microarray RNA expression level, cellular response to hypoxia; microarray RNA expression level
- HOG1 (YLR113W), mitogen-activated protein kinase HOG1: microarray RNA expression level, cellular response to hypoxia; microarray RNA expression level
- PDC5 (YLR134W), indolepyruvate decarboxylase 5: microarray RNA expression level, cellular response to hypoxia; microarray RNA expression level
- PUS5 (YLR165C), pseudouridine synthase PUS5: microarray RNA expression level
- TFS1 (YLR178C), Tfs1p: microarray RNA expression level
- GSY2 (YLR258W), glycogen (starch) synthase GSY2: microarray RNA expression level
- IMD3 (YLR432W), IMP dehydrogenase IMD3: microarray RNA expression level, cellular response to hypoxia; microarray RNA expression level
- CNA1 (YLR433C), calcineurin catalytic subunit A: microarray RNA expression level, cellular response to hypoxia; microarray RNA expression level
- GSF2 (YML048W), Gsf2p: microarray RNA expression level, cellular response to hypoxia; microarray RNA expression level
- DAK1 (YML070W), dihydroxyacetone kinase: microarray RNA expression level
- ARG81 (YML099C), Arg81p: microarray RNA expression level, cellular response to hypoxia; microarray RNA expression level
- TSL1 (YML100W), trehalose 6-phosphate synthase/phosphatase complex subunit: microarray RNA expression level
- MSC1 (YML128C), double-strand break repair enhancer MSC1: microarray RNA expression level
- HXT2 (YMR011W), hexose transporter HXT2: microarray RNA expression level, cellular response to hypoxia; microarray RNA expression level
- ARG80 (YMR042W), Arg80p: microarray RNA expression level, cellular response to hypoxia; microarray RNA expression level
- MCM1 (YMR043W), transcription factor MCM1: microarray RNA expression level, cellular response to hypoxia; microarray RNA expression level
- AAC1 (YMR056C), ADP/ATP carrier protein AAC1: microarray RNA expression level
- MOT3 (YMR070W), Mot3p: microarray RNA expression level, cellular response to hypoxia; microarray RNA expression level
- NAM7 (YMR080C), ATP-dependent RNA helicase NAM7: microarray RNA expression level, cellular response to hypoxia; microarray RNA expression level
- ADH3 (YMR083W), alcohol dehydrogenase ADH3: microarray RNA expression level, cellular response to hypoxia; microarray RNA expression level
- ILV2 (YMR108W), acetolactate synthase catalytic subunit: microarray RNA expression level, cellular response to hypoxia; microarray RNA expression level
- RIM11 (YMR139W), serine/threonine protein kinase RIM11: microarray RNA expression level
- ALD3 (YMR169C), aldehyde dehydrogenase (NAD(+)) ALD3: microarray RNA expression level
- PFK2 (YMR205C), 6-phosphofructokinase subunit beta: microarray RNA expression level, cellular response to hypoxia; microarray RNA expression level
- HOR7 (YMR251W-A), Hor7p: microarray RNA expression level
- URA10 (YMR271C), orotate phosphoribosyltransferase URA10: microarray RNA expression level
- ADH2 (YMR303C), alcohol dehydrogenase ADH2: microarray RNA expression level, cellular response to hypoxia; microarray RNA expression level
- FET4 (YMR319C), Fet4p: microarray RNA expression level, cellular response to hypoxia; microarray RNA expression level
- HEF3 (YNL014W), translation elongation factor EF-3: microarray RNA expression level, cellular response to hypoxia; microarray RNA expression level
- SIW14 (YNL032W), putative tyrosine protein phosphatase SIW14: microarray RNA expression level
- AQR1 (YNL065W), Aqr1p: microarray RNA expression level, cellular response to hypoxia; microarray RNA expression level
- MKS1 (YNL076W), Mks1p: microarray RNA expression level, cellular response to hypoxia; microarray RNA expression level
- LEU4 (YNL104C), 2-isopropylmalate synthase LEU4: microarray RNA expression level, cellular response to hypoxia; microarray RNA expression level
- YCK2 (YNL154C), serine/threonine protein kinase YCK2: microarray RNA expression level, cellular response to hypoxia; microarray RNA expression level
- YGP1 (YNL160W), Ygp1p: microarray RNA expression level
- CBK1 (YNL161W), serine/threonine protein kinase CBK1: microarray RNA expression level, cellular response to hypoxia; microarray RNA expression level
- NPR1 (YNL183C), serine/threonine protein kinase NPR1: microarray RNA expression level, cellular response to hypoxia; microarray RNA expression level
- SSB2 (YNL209W), Hsp70 family ATPase SSB2: microarray RNA expression level, cellular response to hypoxia; microarray RNA expression level
- YNL234W, uncharacterized protein: microarray RNA expression level, cellular response to hypoxia; microarray RNA expression level
- LYP1 (YNL268W), lysine permease: microarray RNA expression level, cellular response to hypoxia; microarray RNA expression level
- CLA4 (YNL298W), serine/threonine protein kinase CLA4: microarray RNA expression level, cellular response to hypoxia; microarray RNA expression level
- POP2 (YNR052C), CCR4-NOT core DEDD family RNase subunit POP2: microarray RNA expression level, cellular response to hypoxia; microarray RNA expression level
- GAL11 (YOL051W), Gal11p: microarray RNA expression level, cellular response to hypoxia; microarray RNA expression level
- DDR2 (YOL052C-A), Ddr2p: microarray RNA expression level
- ARG1 (YOL058W), argininosuccinate synthase: microarray RNA expression level, cellular response to hypoxia; microarray RNA expression level
- GPD2 (YOL059W), glycerol-3-phosphate dehydrogenase (NAD(+)) GPD2: microarray RNA expression level, cellular response to hypoxia; microarray RNA expression level
- ITR2 (YOL103W), myo-inositol transporter ITR2: microarray RNA expression level, cellular response to hypoxia; microarray RNA expression level
- ALR1 (YOL130W), Mg(2+) transporter ALR1: microarray RNA expression level, cellular response to hypoxia; microarray RNA expression level
- ALG6 (YOR002W), dolichyl-P-Glc:Man(9)GlcNAc(2)-PP-dolichol alpha-1,3-glucosyltransferase: microarray RNA expression level, cellular response to hypoxia; microarray RNA expression level
- TIR4 (YOR009W), Tir4p: microarray RNA expression level, cellular response to hypoxia; microarray RNA expression level
- GLO4 (YOR040W), hydroxyacylglutathione hydrolase GLO4: microarray RNA expression level, cellular response to hypoxia; microarray RNA expression level
- NRT1 (YOR071C), nicotinamide riboside transporter: microarray RNA expression level, cellular response to hypoxia; microarray RNA expression level
- THI80 (YOR143C), thiamine diphosphokinase: microarray RNA expression level, cellular response to hypoxia; microarray RNA expression level
- LCB4 (YOR171C), sphinganine kinase LCB4: microarray RNA expression level, cellular response to hypoxia; microarray RNA expression level
- HES1 (YOR237W), oxysterol-binding protein related protein HES1: microarray RNA expression level, cellular response to hypoxia; microarray RNA expression level
- TRE2 (YOR256C), putative zinc metalloprotease: microarray RNA expression level
- VPH1 (YOR270C), H(+)-transporting V0 sector ATPase subunit a: microarray RNA expression level, cellular response to hypoxia; microarray RNA expression level
- HEM4 (YOR278W), uroporphyrinogen-III synthase HEM4: microarray RNA expression level
- ALD4 (YOR374W), aldehyde dehydrogenase (NADP(+)) ALD4: microarray RNA expression level, cellular response to hypoxia; microarray RNA expression level
- GDH1 (YOR375C), glutamate dehydrogenase (NADP(+)) GDH1: microarray RNA expression level, cellular response to hypoxia; microarray RNA expression level
- ATF1 (YOR377W), alcohol O-acetyltransferase: microarray RNA expression level, cellular response to hypoxia; microarray RNA expression level
- ERR1 (YOR393W), phosphopyruvate hydratase ERR1: microarray RNA expression level, cellular response to hypoxia; microarray RNA expression level
- PAU21 (YOR394W), seripauperin PAU21: microarray RNA expression level, cellular response to hypoxia; microarray RNA expression level
- ODC1 (YPL134C), mitochondrial 2-oxodicarboxylate carrier: microarray RNA expression level, cellular response to hypoxia; microarray RNA expression level
- SVS1 (YPL163C), Svs1p: microarray RNA expression level, cellular response to hypoxia; microarray RNA expression level
- GRE1 (YPL223C), Gre1p: microarray RNA expression level
- DIP5 (YPL265W), dicarboxylic amino acid permease: microarray RNA expression level, cellular response to hypoxia; microarray RNA expression level
- SAM3 (YPL274W), bifunctional polyamine/amino acid permease SAM3: microarray RNA expression level, cellular response to hypoxia; microarray RNA expression level
- ASR1 (YPR093C), ubiquitin-protein ligase ASR1: microarray RNA expression level

Targets with both effects (16):
- CDC19 (YAL038W), pyruvate kinase CDC19: microarray RNA expression level, cellular response to hypoxia; microarray RNA expression level
- ILV6 (YCL009C), acetolactate synthase regulatory subunit: microarray RNA expression level, cellular response to hypoxia; microarray RNA expression level
- GRX1 (YCL035C), dithiol glutaredoxin GRX1: microarray RNA expression level, cellular response to hypoxia; microarray RNA expression level
- MXR1 (YER042W), peptide-methionine-S-sulfoxide reductase: microarray RNA expression level, cellular response to hypoxia; microarray RNA expression level
- HSP12 (YFL014W), lipid-binding protein HSP12: microarray RNA expression level, cellular response to hypoxia; microarray RNA expression level
- FZF1 (YGL254W), Fzf1p: microarray RNA expression level, cellular response to hypoxia; microarray RNA expression level
- ILV3 (YJR016C), dihydroxy-acid dehydratase ILV3: microarray RNA expression level, cellular response to hypoxia; microarray RNA expression level
- ADO1 (YJR105W), adenosine kinase: microarray RNA expression level, cellular response to hypoxia; microarray RNA expression level
- MET5 (YJR137C), sulfite reductase (NADPH) subunit beta: microarray RNA expression level, cellular response to hypoxia; microarray RNA expression level
- MET1 (YKR069W), uroporphyrinogen-III C-methyltransferase: microarray RNA expression level, cellular response to hypoxia; microarray RNA expression level
- ILV5 (YLR355C), ketol-acid reductoisomerase: microarray RNA expression level, cellular response to hypoxia; microarray RNA expression level
- PAI3 (YMR174C), Pai3p: microarray RNA expression level, cellular response to hypoxia; microarray RNA expression level
- PBI2 (YNL015W), Pbi2p: microarray RNA expression level, cellular response to hypoxia; microarray RNA expression level
- LEU9 (YOR108W), 2-isopropylmalate synthase LEU9: microarray RNA expression level, cellular response to hypoxia; microarray RNA expression level
- TPO4 (YOR273C), Tpo4p: microarray RNA expression level, cellular response to hypoxia; microarray RNA expression level
- MET16 (YPR167C), phosphoadenylyl-sulfate reductase (thioredoxin): microarray RNA expression level, cellular response to hypoxia; microarray RNA expression level

Targets with no stated sign (563):
- VPS8 (YAL002W), CORVET complex membrane-binding subunit VPS8: microarray RNA expression level
- EFB1 (YAL003W), translation elongation factor 1 subunit beta: microarray RNA expression level
- DEP1 (YAL013W), Rpd3L histone deacetylase complex subunit DEP1: microarray RNA expression level
- PTA1 (YAL043C), RNA-processing protein PTA1: microarray RNA expression level
- BOL1 (YAL044W-A), Bol1p: microarray RNA expression level
- RFA1 (YAR007C), replication factor A subunit protein RFA1: microarray RNA expression level
- YAR068W, uncharacterized protein: microarray RNA expression level
- ECM15 (YBL001C), Ecm15p: microarray RNA expression level
- FUS3 (YBL016W), mitogen-activated serine/threonine-protein kinase FUS3: microarray RNA expression level
- POP8 (YBL018C), ribonuclease P: microarray RNA expression level
- HAP3 (YBL021C), Hap3p: microarray RNA expression level
- YBL053W: microarray RNA expression level
- IAI11 (YBL059W), Iai11p: microarray RNA expression level
- YBL062W: microarray RNA expression level
- YBL070C: microarray RNA expression level
- BRN1 (YBL097W), condensin subunit BRN1: microarray RNA expression level
- SFT2 (YBL102W), Sft2p: microarray RNA expression level
- RCR1 (YBR005W), Rcr1p: microarray RNA expression level
- HHF1 (YBR009C), histone H4: microarray RNA expression level
- IPP1 (YBR011C), inorganic diphosphatase IPP1: microarray RNA expression level
- ATP3 (YBR039W), F1F0 ATP synthase subunit gamma: microarray RNA expression level
- FIG1 (YBR040W), Fig1p: microarray RNA expression level
- MUM2 (YBR057C), Mum2p: microarray RNA expression level
- TEC1 (YBR083W), Tec1p: microarray RNA expression level
- AIM3 (YBR108W), Aim3p: microarray RNA expression level
- TKL2 (YBR117C), transketolase TKL2: microarray RNA expression level
- CKS1 (YBR135W), cyclin-dependent protein kinase regulatory subunit CKS1: microarray RNA expression level
- TOS1 (YBR162C), Tos1p: microarray RNA expression level
- ARL1 (YBR164C), Arf family GTPase ARL1: microarray RNA expression level
- PCH2 (YBR186W), Pch2p: microarray RNA expression level
- LDH1 (YBR204C), triacylglycerol lipase: microarray RNA expression level
- YBR206W: microarray RNA expression level
- HPC2 (YBR215W), Hpc2p: microarray RNA expression level
- OM14 (YBR230C), Om14p: microarray RNA expression level
- AAG1 (YBR238C), TORC1-signaling effector AAG1: microarray RNA expression level
- ENP1 (YBR247C), snoRNA-binding rRNA-processing protein ENP1: microarray RNA expression level
- ARO4 (YBR249C), 3-deoxy-7-phosphoheptulonate synthase ARO4: microarray RNA expression level
- MIC12 (YBR262C), Mic12p: microarray RNA expression level
- SLM6 (YBR266C), Slm6p: microarray RNA expression level
- MRPL37 (YBR268W), mitochondrial 54S ribosomal protein mL54 MRPL37: microarray RNA expression level
- CTP1 (YBR291C), Ctp1p: microarray RNA expression level
- SUL1 (YBR294W), sulfate permease: microarray RNA expression level
- CDC10 (YCR002C), septin CDC10: microarray RNA expression level
- DFP3 (YCR007C), DUP240 family protein: microarray RNA expression level
- YCR013C: microarray RNA expression level
- SRD1 (YCR018C), Srd1p: microarray RNA expression level
- MAK32 (YCR019W), Mak32p: microarray RNA expression level
- RRP43 (YCR035C), exosome non-catalytic core subunit RRP43: microarray RNA expression level
- MATALPHA2 (YCR039C), homeodomain mating type protein alpha2: microarray RNA expression level
- YCR043C, uncharacterized protein: microarray RNA expression level
- ARE1 (YCR048W), sterol acyltransferase: microarray RNA expression level
- ACL1 (YCR051W), ribosomal protein chaperone ACL1: microarray RNA expression level
- TUP1 (YCR084C), chromatin-silencing transcriptional regulator TUP1: microarray RNA expression level
- CDC50 (YCR094W), aminophospholipid translocase regulatory protein CDC50: microarray RNA expression level
- HMRA2 (YCR096C), homeodomain mating type protein a2: microarray RNA expression level
- YCR102C, uncharacterized protein: microarray RNA expression level
- YDL023C: microarray RNA expression level
- NPC2 (YDL046W), sterol transporter: microarray RNA expression level
- PBP4 (YDL053C), Pbp4p: microarray RNA expression level
- PSA1 (YDL055C), mannose-1-phosphate guanylyltransferase: microarray RNA expression level
- UBC9 (YDL064W), E2 SUMO-conjugating protein UBC9: microarray RNA expression level
- PEX19 (YDL065C), Pex19p: microarray RNA expression level
- YDL085C-A, uncharacterized protein: microarray RNA expression level
- KIN28 (YDL108W), TFIIH complex serine/threonine-protein kinase subunit KIN28: microarray RNA expression level
- NUP84 (YDL116W), Nup84p: microarray RNA expression level
- HEM25 (YDL119C), Hem25p: microarray RNA expression level

Regulator: IXR1
Regulator gene: YKL032C, DNA-binding transcription repressor IXR1
